Intervertebral disc degeneration
Metformin prevents the onset and progression of intervertebral disc degeneration: New insights and potential mechanisms (Review). Wenzhi Yang, et al. Int J Mol Med. 2024 Aug;54(2). PMC11232665, F2

Role of metformin. In AS, metformin activates the AMPK pathway and inhibits IRS-1/2 phosphorylation and PI3K/Akt/mTOR signalling; in OA, metformin enhances the SIRT3/PINK1/Parkin, SIRT1 and ATF3 signalling pathways. Figure adapted from Server Medical Art (https://smart.servier.com/). AS, ankylosing spondylitis; ATF, activating transcription factor; IRS, insulin receptor substrate; OA, osteoarthritis; PI3K, phosphoinositide 3-kinases; PINK, PTEN-induced kinase; SIRT, sirtuin; Tmax, Peak Time; Cmax, Peak Concentration; T1/2, Elimination half-life

Automatic matches of the figure's words to Homo sapiens gene names (unchecked): IRS1, MTOR, MMP3, MMP13, SIRT3, ATF3
